4-methyl-7,8-dihydroxycoumarin
Mus musculus, Comparative Toxicogenomics Database, MeSH C527385

Interactions in context:
- 4-methyl-7,8-dihydroxycoumarin inhibits the reaction [1-Naphthylisothiocyanate results in decreased expression of NR1H4 protein] (PMID 36581201)

Effects on cell and tissue processes:
- 4-methyl-7,8-dihydroxycoumarin inhibits the reaction [[1-Naphthylisothiocyanate affects bile acid metabolic process] which results in increased abundance of Bile Acids and Salts], in Blood (PMID 36581201)
- 4-methyl-7,8-dihydroxycoumarin inhibits the reaction [[1-Naphthylisothiocyanate affects bile acid metabolic process] which results in increased abundance of Bile Acids and Salts], in Liver (PMID 36581201)
- 4-methyl-7,8-dihydroxycoumarin inhibits the reaction [[1-Naphthylisothiocyanate affects bile acid metabolic process] which results in increased abundance of Bile Acids and Salts], in Gallbladder (PMID 36581201)
- 4-methyl-7,8-dihydroxycoumarin inhibits the reaction [[1-Naphthylisothiocyanate affects bile acid metabolic process] which results in increased abundance of Bile Acids and Salts], in Duodenum (PMID 36581201)
